RBCK1 (Homo sapiens): relations recorded in Comparative Toxicogenomics Database
This database curates links between chemicals and genes. Its gene-to-gene pairs are inferred by rule, often only because both genes are linked to the same chemical, so the cited papers may not show a direct effect.

RBCK1 has its expression controlled by INS [PMID 28628672].
RBCK1 is affected by 2,3,7,8-tetrachlorodibenzodioxine [PMID 21570461, 22574217]; 2-palmitoylglycerol [PMID 37199045]; 3,4-dichloroaniline [PMID 24172598]; 3-isobutyl-1-methyl-7H-xanthine [PMID 28628672]; Copper [PMID 20971185]; Selenium [PMID 19244175]; aflatoxin B1 [PMID 27153756]; all-trans-retinoic acid [PMID 33167477]; benzo[a]pyrene [PMID 27901495]; bisphenol A [PMID 30903817]; bisphenol F [PMID 28628672]; butan-1-ol [PMID 29432896]; caffeine [PMID 35688186]; cisplatin [PMID 27392435]; cobalt dichloride [PMID 19376846]; crocidolite asbestos [PMID 25351596]; cyclosporin A [PMID 20106945, 22147139, 25562108, 27989131]; dexamethasone [PMID 25047013, 28628672]; disodium selenite [PMID 24383545]; diuron [PMID 24172598]; ethanol [PMID 28986285]; gold molecular entity [PMID 34973136]; hydroquinone [PMID 31256213]; indometacin [PMID 28628672]; isobutanol [PMID 29432896].
RBCK1 is affected by nickel atom [PMID 24768652]; nickel sulfate [PMID 22714537]; ozone [PMID 35430440]; paracetamol [PMID 29067470]; perfluorononanoic acid [PMID 32588087]; quercetin [PMID 21632981]; silicon dioxide [PMID 25895662]; sodium arsenite [PMID 34032870]; sunitinib [PMID 31533062]; temozolomide [PMID 31758290]; tunicamycin [PMID 22378314]; valproic acid [PMID 29154799].